# starch-binding outer membrane protein, SusD/RagB family
KEGG ortholog K21572
Symbol: susD

[Functional classification]
KEGG Orthology (KO) > Brite Hierarchies > Protein families: signaling and cellular processes > Transporters
Transporters > Other transporters > Accessory factors involved in transport

[Cross-references]
TC: 8.A.46.1 8.A.46.3

[References]
Shipman JA et al. Characterization of four outer membrane proteins involved in binding starch to the cell surface of Bacteroides thetaiotaomicron. J Bacteriol 182:5365-72 (2000) PMID:10986238
Reeves AR et al. Characterization of four outer membrane proteins that play a role in utilization of starch by Bacteroides thetaiotaomicron. J Bacteriol 179:643-9 (1997) PMID:9006015
